RHEA:34847: dihydromonapterin reductase

Enzyme classification: EC 1.5.1.50, dihydromonapterin reductase
Equation: 7,8-dihydromonapterin + NADPH + H(+) = 5,6,7,8-tetrahydromonapterin + NADP(+)
Left side:
- 7,8-dihydromonapterin: CHEBI:71175; formula C9H13N5O4, charge 0; SMILES Nc1nc2c(c(=O)[nH]1)N=C([C@H](O)[C@@H](O)CO)CN2
- NADPH [NADPH(4−)]: CHEBI:57783; formula C21H26N7O17P3, charge -4; SMILES NC(=O)C1=CN([C@@H]2O[C@H](COP(=O)([O-])OP(=O)([O-])OC[C@H]3O[C@@H](n4cnc5c(N)ncnc54)[C@H](OP(=O)([O-])[O-])[C@@H]3O)[C@@H](O)[C@H]2O)C=CC1
- H(+) [hydron]: CHEBI:15378; formula H, charge 1; SMILES [H+]
Right side:
- 5,6,7,8-tetrahydromonapterin [tetrahydromonapterin]: CHEBI:71177; formula C9H15N5O4, charge 0; SMILES Nc1nc2c(c(=O)[nH]1)NC([C@H](O)[C@@H](O)CO)CN2
- NADP(+) [NADP(3−)]: CHEBI:58349; formula C21H25N7O17P3, charge -3; SMILES NC(=O)c1ccc[n+]([C@@H]2O[C@H](COP(=O)([O-])OP(=O)([O-])OC[C@H]3O[C@@H](n4cnc5c(N)ncnc54)[C@H](OP(=O)([O-])[O-])[C@@H]3O)[C@@H](O)[C@H]2O)c1
Reaction SMILES (left to right): NC1=NC2=C(/N=C(/[C@H](O)[C@@H](O)CO)CN2)C(=O)N1.NC(=O)C1=CN([C@@H]2O[C@H](COP(=O)([O-])OP(=O)([O-])OC[C@H]3O[C@@H](N4C=NC5=C4N=CN=C5N)[C@H](OP(=O)([O-])[O-])[C@@H]3O)[C@@H](O)[C@H]2O)C=CC1.[H+]>>NC1=NC2=C(NC([C@H](O)[C@@H](O)CO)CN2)C(=O)N1.NC(=O)C1=CC=C[N+]([C@@H]2O[C@H](COP(=O)([O-])OP(=O)([O-])OC[C@H]3O[C@@H](N4C=NC5=C4N=CN=C5N)[C@H](OP(=O)([O-])[O-])[C@@H]3O)[C@@H](O)[C@H]2O)=C1
Status: approved, chemically balanced.
Gene Ontology function: GO:0071172 dihydromonapterin reductase activity
Cross-references: EcoCyc RXN0-6367; MetaCyc RXN0-6367

Enzymes curated in Swiss-Prot (18 proteins, 18 organisms):
- Escherichia coli (strain K12): folM, Dihydromonapterin reductase (P0AFS3; experimental; PMID:19897652)
- Citrobacter koseri (strain ATCC BAA-895 / CDC 4225-83 / SGSC4696): folM, Dihydromonapterin reductase (A8AGY5; by similarity)
- Enterobacter sp. (strain 638): folM, Dihydromonapterin reductase (A4W9Z4; by similarity)
- Escherichia coli (strain ATCC 8739 / DSM 1576 / NBRC 3972 / NCIMB 8545 / WDCM 00012 / Crooks): folM, Dihydromonapterin reductase (B1IQY4; by similarity)
- Escherichia coli (strain SMS-3-5 / SECEC): folM, Dihydromonapterin reductase (B1LET0; by similarity)
- Escherichia coli (strain UTI89 / UPEC): folM, Dihydromonapterin reductase (Q1RBJ2; by similarity)
- Escherichia coli O139:H28 (strain E24377A / ETEC): folM, Dihydromonapterin reductase (A7ZM66; by similarity)
- Escherichia coli O157:H7: folM, Dihydromonapterin reductase (P0AFS4; by similarity)
- Escherichia coli O1:K1 / APEC: folM, Dihydromonapterin reductase (A1ABF1; by similarity)
- Escherichia coli O6:H1 (strain CFT073 / ATCC 700928 / UPEC): folM, Dihydromonapterin reductase (Q8FHB1; by similarity)
- Escherichia coli O6:K15:H31 (strain 536 / UPEC): folM, Dihydromonapterin reductase (Q0THM2; by similarity)
- Escherichia coli O9:H4 (strain HS): folM, Dihydromonapterin reductase (A8A0E8; by similarity)
- Klebsiella pneumoniae subsp. pneumoniae (strain ATCC 700721 / MGH 78578): folM, Dihydromonapterin reductase (A6T8N3; by similarity)
- Shigella boydii serotype 4 (strain Sb227): folM, Dihydromonapterin reductase (Q320W2; by similarity)
- Shigella dysenteriae serotype 1 (strain Sd197): folM, Dihydromonapterin reductase (Q32G72; by similarity)
- Shigella flexneri: folM, Dihydromonapterin reductase (Q83RC9; by similarity)
- Shigella flexneri serotype 5b (strain 8401): folM, Dihydromonapterin reductase (Q0T4H1; by similarity)
- Shigella sonnei (strain Ss046): folM, Dihydromonapterin reductase (Q3Z1V9; by similarity)

Literature: PMID:19897652
